Organism: Homo sapiens
General function: Involved in actin binding
Specific function: Troponin I is the inhibitory subunit of troponin, the thin filament regulatory complex which confers calcium-sensitivity to striated muscle actomyosin ATPase activity
Domains: Troponin (PF00992), Troponin-I_N (PF11636)

Associated metabolites:
Calcium

Pathways:
Acebutolol Action Pathway (SMP00296); Alprenolol Action Pathway (SMP00297); Amiodarone Action Pathway (SMP00665); Amlodipine Action Pathway (SMP00376); Arbutamine Action Pathway (SMP00664); Atenolol Action Pathway (SMP00298); Betaxolol Action Pathway (SMP00299); Bevantolol Action Pathway (SMP00668); Bisoprolol Action Pathway (SMP00300); Bopindolol Action Pathway (SMP00657); Bupranolol Action Pathway (SMP00670); Carteolol Action Pathway (SMP00658); Carvedilol Action Pathway (SMP00367); Diltiazem Action Pathway (SMP00359); Disopyramide Action Pathway (SMP00325); Dobutamine Action Pathway (SMP00662); Epinephrine Action Pathway (SMP00661); Esmolol Action Pathway (SMP00301); Felodipine Action Pathway (SMP00377); Flecainide Action Pathway (SMP00331); Fosphenytoin (Antiarrhythmic) Action Pathway (SMP00326); Ibutilide Action Pathway (SMP00332); Isoprenaline Action Pathway (SMP00663); Isradipine Action Pathway (SMP00378); Labetalol Action Pathway (SMP00368); Levobunolol Action Pathway (SMP00666); Lidocaine (Antiarrhythmic) Action Pathway (SMP00328); Metipranolol Action Pathway (SMP00667); Metoprolol Action Pathway (SMP00302); Mexiletine Action Pathway (SMP00329); Muscle/Heart Contraction (SMP00588); Nadolol Action Pathway (SMP00303); Nebivolol Action Pathway (SMP00366); Nifedipine Action Pathway (SMP00379); Nimodipine Action Pathway (SMP00380); Nisoldipine Action Pathway (SMP00381); Nitrendipine Action Pathway (SMP00382); Oxprenolol Action Pathway (SMP00304); Penbutolol Action Pathway (SMP00305); Phenytoin (Antiarrhythmic) Action Pathway (SMP00327); Pindolol Action Pathway (SMP00306); Practolol Action Pathway (SMP00669); Procainamide (Antiarrhythmic) Action Pathway (SMP00324); Propranolol Action Pathway (SMP00307); Quinidine Action Pathway (SMP00323); Sotalol Action Pathway (SMP00660); Timolol Action Pathway (SMP00659); Tocainide Action Pathway (SMP00330); Verapamil Action Pathway (SMP00375)

References:
PMID 12707239, PMID 12974739, PMID 16199542, PMID 11815426, PMID 2226790, PMID 8406024, PMID 1934363, PMID 8661099, PMID 2226863, PMID 9346285, PMID 15601779, PMID 10387074, PMID 12060657, PMID 9241277, PMID 12531876, PMID 15070570, PMID 19590045

Protein: Troponin I, cardiac muscle (gene TNNI3, UniProt P19429, HMDBP08061, locus 19q13.4); also called Cardiac troponin I